Curated chemical-gene interactions, Comparative Toxicogenomics Database
Organism: Mus musculus

The compound results in increased expression of mRNA:
- Abcf1, Aimp1, Bcl6, C3, Ccl12, Ccl17, Ccl19, Ccl2, Ccl20, Ccl22, Ccl25, Ccl4, Ccl6, Ccl9, Ccr2, Ccr3, Ccr5, Ccr6, Ccr7, Ccr8, Ccr9, Cd40lg, Cx3cl1, Cxcl12, Cxcl15, Cxcr2, Cxcr3, Cxcr5, Il10, Il10rb, Il11, Il13, Il13ra1, Il15, Il18, Il1b, Il1r1, Il1r2, Il2rg, Il36a, Il4, Il5ra, Il6ra, Il6st, Itgam, Itgb2, Mif, Spp1, Tgfb1, Tnfrsf1a, Tollip, Xcr1 (PMID 19818335)
- Blvrb, Cxcl2, Cxcl5, Il6, Tnf (PMID 21356202)

The compound results in decreased expression of mRNA:
- Ccl1, Ccl11, Ccl2, Ccl20, Ccl24, Ccl3, Ccl4, Ccl7, Ccr10, Ccr9, Ccr4, Ccr5, Crp, Cxcl1, Cxcl10, Cxcl11, Cxcl15, Cxcl5, Cxcl9, Cxcr2, Cxcr3, Ifng, Il10, Il11, Il13, Il15, Il17b, Il1a, Il20, Il2rb, Il3, Il36a, Il36b, Il5ra, Il6st, Lta, Ltb, Tnfrsf1b, Xcr1 (PMID 19818335)

The compound affects the expression of mRNA:
- Ccl3 (PMID 21356202)

The compound results in increased expression of protein:
- Cxcl2 (PMID 19818335)

Compound: TMC 120A (MeSH C402696)
